MNXR155540: Diacylglycerol acylhydrolase (18:1(9Z)/18:1(9Z))

Reaction: (9Z)-octadecenoate + 1-monoacylglycerol (18:1(9Z)) = 1,2-Diacyl-sn-glycerol (dioctadec-9-enoyl, n-C18 1) + H2O
Not balanced or not checked.
Compounds:
- (9Z)-octadecenoate (MNXM1364393; chebi:30823), C18H33O2, charge -1, SMILES CCCCCCCC/C=C\CCCCCCCC(=O)[O-]
- 1-monoacylglycerol (18:1(9Z)) (MNXM147360; biggM:mag1819Z)
- 1,2-Diacyl-sn-glycerol (dioctadec-9-enoyl, n-C18 1) (MNXM147348; biggM:12dgr181_9)
- H2O (WATER; mnx:WATER), H2O, charge 0, SMILES [H]O[H]

The same reaction in each source database:
- BiGG DAGAH_OLE_OLE_c (Diacylglycerol acylhydrolase (18:1(9Z)/18:1(9Z))): H+ + Octadecenoate (n-C18:1) + 1-monoacylglycerol (18:1(9Z)) = H2O H2O + 1,2-Diacyl-sn-glycerol (dioctadec-9-enoyl, n-C18 1)
